Protoporphyrin-IX biosynthesis in Desulforudis audaxviator (strain MP104C)

Class: Porphyrin-containing compound metabolism

Sub-pathway: 5-aminolevulinate from L-glutamyl-tRNA(Glu)
Step 1 of 2: Glutamyl-tRNA reductase, gene hemA (Daud_1348), UniProt B1I4J1, EC 1.2.1.70
  (S)-4-amino-5-oxopentanoate + tRNA(Glu) + NADP(+) = L-glutamyl-tRNA(Glu) + NADPH + H(+) [RHEA:12344]
  Evidence for the pathway: by sequence model
Step 2 of 2: Glutamate-1-semialdehyde 2,1-aminomutase, gene hemL (Daud_1340), UniProt B1I4L1, EC 5.4.3.8
  (S)-4-amino-5-oxopentanoate = 5-aminolevulinate [RHEA:14265]
  Cofactors: pyridoxal 5'-phosphate
  Location: Cytoplasm
  Evidence for the pathway: by sequence model

Sub-pathway: coproporphyrinogen-III from 5-aminolevulinate
Step 2 of 4: Porphobilinogen deaminase, gene hemC (Daud_1347), UniProt B1I4L8, EC 2.5.1.61
  4 porphobilinogen + H2O = hydroxymethylbilane + 4 NH4(+) [RHEA:13185]
  Cofactors: dipyrromethane
  Function: Tetrapolymerization of the monopyrrole PBG into the hydroxymethylbilane pre-uroporphyrinogen in several discrete steps.
  Evidence for the pathway: by sequence model
